Sensory Perception

Organism: Homo sapiens
Source: Reactome R-HSA-9709957; GO: sensory perception (GO:0007600)

Child pathways:
- Sensory perception of taste
- Olfactory Signaling Pathway
- Visual phototransduction
- Sensory processing of sound

Sensory perception includes the reactions and physical events that are required to receive a stimulus, convert the stimulus to a molecular signal, and sense the signal. This module includes pathways describing the sensory perception of light (visual transduction, reviewed in Grossniklaus et al. 2015, Molday and Moritz 2015, Lankford et al. 2020), volatile chemicals (olfaction, reviewed in Glezer and Malnic 2019, Lankford et al. 2020), tastants (chemicals that activate taste receptors, reviewed in Roper and Chaudhari et al. 2017), and sound (reviewed in Fettiplace 2017).
Evidence (PubMed): 26310166, 28915323, 33250719, 31604564, 26574505, 28655883

Participating genes (sub-pathways included) (641): ABCA4, ADCY3, AGRN, AKR1B10, AKR1C1, AKR1C3, AKR1C4, ANO2, APOA1, APOA2, APOA4, APOB, APOC2, APOC3, APOE, APOM, ATP2B1, ATP2B2, AWAT2, BCO1, BCO2, BSN, CABP1, CABP2, CACNA1D, CACNA2D2, CACNB2, CALHM1, CALHM3, CALM1, CAMKMT, CAPZA1, CAPZA2, CAPZB, CASK, CDH23, CHRNA10, CHRNA9, CIB2, CLIC5, CLPS, CNGA1, CNGA2, CNGA4, CNGB1, CTBP2, CYP4V2, DHRS3, DHRS9, DNAJC5, EBF1, EPB41L1, EPB41L3, EPS8, EPS8L2, ESPN, ESPNL, EZR, FNTA, FNTB, FSCN2, GCSAML-AS1, GNAL, GNAT1, GNAT3, GNB1, GNB3, GNB5, GNG13, GNGT1, GPC1, GPC2, GPC3, GPC4, GPC5, GPC6, GPIHBP1, GRK1, GRK4, GRK7, GRM1, GRM4, GRXCR1, GRXCR2, GSN, GUCA1A, GUCA1B, GUCA1C, GUCY2D, GUCY2F, HSD17B1, HSD17B6, HSPG2, ITPR3, KCNJ2, KCNMA1, KCNMB1, KCNN2, KCNQ4, LDB1, LDLR, LHFPL5, LHX2, LPL, LRAT, LRP1, LRP10, LRP12, LRP2, LRP8, LRRC52, METAP1, METAP2, MPP1, MSN, MYH9, MYO15A, MYO1C, MYO3A, MYO3B, MYO7A, NMT1, NMT2, OPN1LW, OPN1MW, OPN1SW, OR10A2, OR10A3, OR10A4, OR10A5, OR10A6, OR10A7, OR10AC1, OR10AD1, OR10AG1, OR10C1, OR10D3, OR10G2, OR10G3, OR10G4, OR10G6, OR10G7, OR10G8, OR10G9, OR10H1, OR10H2, OR10H3, OR10H4, OR10H5, OR10J1, OR10J3, OR10J4, OR10J5, OR10K1, OR10K2, OR10P1, OR10Q1, OR10R2, OR10S1, OR10T2, OR10V1, OR10W1, OR10X1, OR10Z1, OR11A1, OR11G2, OR11H1, OR11H2, OR11H4, OR11H6, OR11H7, OR11L1, OR12D2, OR12D3, OR13A1, OR13C2, OR13C3, OR13C4, OR13C5, OR13C8, OR13C9, OR13D1, OR13F1, OR13G1, OR13H1, OR13J1, OR14A16, OR14A2, OR14C36, OR14I1, OR14J1, OR14K1, OR1A1, OR1A2, OR1B1, OR1C1, OR1D2, OR1D4, OR1D5, OR1E1, OR1E2, OR1E3, OR1F1, OR1F12P, OR1G1, OR1I1, OR1J1, OR1J2, OR1J4, OR1K1, OR1L1, OR1L3, OR1L4, OR1L6, OR1L8, OR1M1, OR1N1, OR1N2, OR1P1, OR1Q1, OR1S1, OR1S2, OR2A1, OR2A12, OR2A14, OR2A2, OR2A25, OR2A4, OR2A42, OR2A5, OR2A7, OR2AE1, OR2AG1, OR2AG2, OR2AJ1, OR2AK2, OR2AP1, OR2AT4, OR2B11, OR2B2, OR2B3, OR2B6, OR2C1, OR2C3, OR2D2, OR2D3, OR2F1, OR2F2, OR2G2, OR2G3, OR2G6, OR2H1, OR2H2, OR2I1, OR2J1, OR2J2, OR2J3, OR2K2, OR2L13, OR2L2, OR2L3, OR2L5, OR2L8, OR2M2, OR2M3, OR2M4, OR2M5, OR2M7, OR2S2, OR2T1, OR2T10, OR2T11, OR2T12, OR2T2, OR2T27, OR2T29, OR2T3, OR2T33, OR2T34, OR2T35, OR2T4, OR2T5, OR2T6, OR2T7, OR2T8, OR2V1, OR2V2, OR2W1, OR2W3, OR2W5, OR2Y1, OR2Z1, OR3A1, OR3A2, OR3A3, OR4A15, OR4A16, OR4A47, OR4A4P, OR4A5, OR4A8, OR4B1, OR4C11, OR4C12, OR4C13, OR4C15, OR4C16, OR4C3, OR4C45, OR4C46, OR4C5, OR4C6, OR4D1, OR4D10, OR4D11, OR4D2, OR4D5, OR4D6, OR4D9, OR4E1, OR4E2, OR4F15, OR4F16, OR4F17, OR4F21, OR4F29, OR4F3, OR4F4, OR4F5, OR4F6, OR4K1, OR4K13, OR4K14, OR4K15, OR4K17, OR4K2, OR4K3, OR4K5, OR4L1, OR4M1, OR4M2, OR4N2, OR4N4, OR4N5, OR4P4, OR4Q2, OR4Q3, OR4S1, OR4S2, OR4X1, OR4X2, OR51A2, OR51A4, OR51A7, OR51B2, OR51B4, OR51B5, OR51B6, OR51D1, OR51E1, OR51E2, OR51F1, OR51F2, OR51G1, OR51G2, OR51H1, OR51I1, OR51I2, OR51J1, OR51L1, OR51M1, OR51Q1, OR51S1, OR51T1, OR51V1, OR52A1, OR52A4P, OR52A5, OR52B2, OR52B6, OR52D1, OR52E1, OR52E2, OR52E4, OR52E5, OR52E6, OR52E8, OR52H1, OR52I1, OR52I2, OR52J3, OR52K1, OR52K2, OR52L1, OR52L2P, OR52M1, OR52N1, OR52N2, OR52N4, OR52N5, OR52R1, OR52W1, OR52Z1, OR56A1, OR56A3, OR56A4, OR56A5, OR56B1, OR56B4, OR5A1, OR5A2, OR5AC1, OR5AC2, OR5AK2, OR5AL1, OR5AN1, OR5AP2, OR5AR1, OR5AS1, OR5AU1, OR5B12, OR5B17, OR5B2, OR5B21, OR5B3, OR5C1, OR5D13, OR5D14, OR5D16, OR5D18, OR5F1, OR5G3, OR5H1, OR5H14, OR5H15, OR5H2, OR5H6, OR5I1, OR5J2, OR5K1, OR5K2, OR5K3, OR5K4, OR5L1, OR5L2, OR5M1, OR5M10, OR5M11, OR5M3, OR5M8, OR5M9, OR5P2, OR5P3, OR5T1, OR5T2, OR5T3, OR5V1, OR5W2, OR6A2, OR6B1, OR6B2, OR6B3, OR6C1, OR6C2, OR6C3, OR6C4, OR6C6, OR6C65, OR6C68, OR6C70, OR6C74, OR6C75, OR6C76, OR6F1, OR6J1, OR6K2, OR6K3, OR6K6, OR6M1, OR6N1, OR6N2, OR6P1, OR6Q1, OR6S1, OR6T1, OR6V1, OR6X1, OR6Y1, OR7A10, OR7A17, OR7A2P, OR7A5, OR7C1, OR7C2, OR7D2, OR7D4, OR7E24, OR7G1, OR7G2, OR7G3, OR8A1, OR8B12, OR8B2, OR8B3, OR8B4, OR8B8, OR8D1, OR8D2, OR8D4, OR8G1, OR8G2P, OR8G5, OR8H1, OR8H2, OR8H3, OR8I2, OR8J1, OR8J2, OR8J3, OR8K1, OR8K3, OR8K5, OR8S1, OR8U1, OR8U3, OR8U8, OR8U9, OR9A2, OR9A4, OR9G1, OR9G4, OR9G9, OR9I1, OR9K2, OR9Q1, OR9Q2, OTOF, OTOG, OTOGL, OTOP1, PCDH15, PCLO, PDE6A, PDE6B, PDE6G, PJVK, PLB1, PLCB2, PLS1, PNLIP, PPEF1, PRKCA, PRKCQ, RAB3A, RBP1, RBP2, RBP3, RBP4, RCVRN, RDH10, RDH11, RDH12, RDH16, RDH5, RDH8, RDX, REEP1, RETSAT, RGS9, RGS9BP, RHO, RIPOR2, RLBP1, RPE65, RTP1, RTP2, SAG, SCN1B, SCN2A, SCN2B, SCN3A, SCN4B, SCN9A, SCNN1A, SCNN1B, SCNN1D, SCNN1G, SDC1, SDC2, SDC3, SDC4, SDR9C7, SLC17A8, SLC24A1, SLC26A5, SNAP25, SPTAN1, SPTBN1, STRA6, STRC, STX1A, SYN1, SYP, TAS1R1, TAS1R2, TAS1R3, TAS2R1, TAS2R10, TAS2R13, TAS2R14, TAS2R16, TAS2R20, TAS2R3, TAS2R30, TAS2R31, TAS2R38, TAS2R39, TAS2R4, TAS2R40, TAS2R41, TAS2R43, TAS2R46, TAS2R5, TAS2R50, TAS2R7, TAS2R8, TMC1, TMC2, TMIE, TPRN, TRIOBP, TRPM4, TRPM5, TTR, TWF1, TWF2, USH1C, USH1G, VAMP2, WHRN, XIRP2